Candidate Homo sapiens genes, from OCR of the figure and alias matching: CD8A, IL12B, CD8B, IL17A, PTPRC, INSR, IL12A

Caption: Main roles of T. cruzi TS on the host immune responses. (A) Upon entry in the host milieu, which is rich in SAcs donors, the parasite surface gets a negatively charged barrier due to a reaction catalyzed by TS, conferring protection against the complement-mediated killing. (B) TS favors T. cruzi escape from the parasitophorous vacuole, process in which LAMP and Tc-Tox proteins are also shown to be involved. Moreover, TS is able to interfere with IL-12 secretion by dendritic cells through the interaction between sialylated molecules on T. cruzi surface and Siglecs on dendritic cell surface. (C) SAPA-antigen induces the production of non-protective antibodies. Moreover, recent findings have show that TS acts on both mature follicular and marginal zone CD220+CD19+B cells to induce the expression of IL-17 by a non-canonical signaling pathway. These signaling events promote changes in the glycosylation profile of CD45 that result in their phosphatase activity and subsequent activation of downstream signals leading to the Il-17 gene expression. (D) TS can also induce the activation of CD4+T cells in vivo. In addition, TS can also promote changes in the sialylation pattern of activated CD8 +T cells, dampening the protective functions of MHC class I-dependent lymphocyte killing responses against T. cruzi parasites.
Paper: Role of Trypanosoma cruzi Trans-sialidase on the Escape from Host Immune Surveillance. Ana F. F. R. Nardy, et al. Front Microbiol. 2016;7:348. PMC4804232, FIGURE 2
Pathway figure: Main roles of T
